iE2348C_1286: Pyruvate Metabolism
Organism: Escherichia coli O127:H6 str. E2348/69
11 reactions and 27 genes.

1. Acetate kinase (ACKr), EC 2.7.2.15, 2.7.2.1
   Acetate + ATP <-> Acetyl phosphate + ADP  (cytosol)
   Genes: E2348C_RS18275 or E2348C_RS13055 or E2348C_RS10555

2. Phosphotransacetylase (PTAr), EC 2.3.1.8
   Acetyl-CoA + Phosphate <-> Acetyl phosphate + Coenzyme A  (cytosol)
   Genes: E2348C_RS13060 or E2348C_RS14425

3. Acetyl-CoA synthetase (ACS), EC 6.2.1.1
   Acetate + ATP + Coenzyme A -> Acetyl-CoA + AMP + Diphosphate  (cytosol)
   Genes: E2348C_RS23640

4. Acetaldehyde dehydrogenase (acetylating) (ACALD), EC 1.2.1.10
   Acetaldehyde + Coenzyme A + Nicotinamide adenine dinucleotide <-> Acetyl-CoA + H+ + Nicotinamide adenine dinucleotide - reduced  (cytosol)
   Genes: E2348C_RS07275

5. Pyruvate synthase (POR5)
   Coenzyme A + 2 Flavodoxin semi oxidized + Pyruvate <-> Acetyl-CoA + CO2 + 2 Flavodoxin reduced + H+  (cytosol)
   Genes: (E2348C_RS03055 and E2348C_RS08215) or (E2348C_RS16890 and E2348C_RS08215)

6. Alcohol dehydrogenase (ethanol) (ALCD2x), EC 1.1.1.71, 1.1.1.1
   Ethanol + Nicotinamide adenine dinucleotide <-> Acetaldehyde + H+ + Nicotinamide adenine dinucleotide - reduced  (cytosol)
   Genes: E2348C_RS08620 or E2348C_RS07275 or E2348C_RS01595

7. D-lactate dehydrogenase (LDH_D), EC 1.1.1.28
   D-Lactate + Nicotinamide adenine dinucleotide <-> H+ + Nicotinamide adenine dinucleotide - reduced + Pyruvate  (cytosol)
   Genes: E2348C_RS12200 or E2348C_RS08230

8. Pyruvate formate lyase (PFL), EC 2.3.1.54
   Coenzyme A + Pyruvate -> Acetyl-CoA + Formate  (cytosol)
   Genes: (E2348C_RS04760 and E2348C_RS18270) or (E2348C_RS22900 and E2348C_RS22905) or ((E2348C_RS04760 and E2348C_RS18270) and E2348C_RS15300)

9. Formate-hydrogen lyase (FHL)
   Formate + H+ -> CO2 + Hydrogen  (cytosol)
   Genes: E2348C_RS23715 and (E2348C_RS16015 and E2348C_RS16020 and hycE [E2348C_RS16025] and hycD [E2348C_RS16030] and E2348C_RS16035 and E2348C_RS16040) Closed in the default model.

10. Pyruvate flavodoxin oxidoreductase (PFOR), EC 1.2.7.-, 1.2.7.1
   Coenzyme A + Flavodoxin (oxidized) - obsolete + H+ + Pyruvate -> Acetyl-CoA + CO2 + Flavodoxin (reduced) - obsolete  (cytosol)
   Genes: (E2348C_RS03055 and E2348C_RS08215) or (E2348C_RS16890 and E2348C_RS08215)

11. Oxaloacetate decarboxylase (OAADC), EC 4.1.1.3, 1.1.1.38, 1.1.1.40
   H+ + Oxaloacetate -> CO2 + Pyruvate  (cytosol)
   Genes: E2348C_RS10560

Genes: E2348C_RS07275, E2348C_RS18275, E2348C_RS13055, E2348C_RS10555, E2348C_RS23640, E2348C_RS08620, E2348C_RS01595, E2348C_RS23715, E2348C_RS16015, E2348C_RS16020, hycE, hycD, E2348C_RS16035, E2348C_RS16040, E2348C_RS12200, E2348C_RS08230, E2348C_RS10560, E2348C_RS04760, E2348C_RS18270, E2348C_RS22900, E2348C_RS22905, E2348C_RS15300, E2348C_RS03055, E2348C_RS08215, E2348C_RS16890, E2348C_RS13060, E2348C_RS14425